Organism: Bacillus subtilis (strain 168)

Member: Minor myo-inositol transporter IolF, gene iolF (BSU39710), UniProt P42417
  Location: Cell membrane; Multi-pass membrane protein
  Function: Minor myo-inositol uptake transporter.
Member: Protein IolH, gene iolH (BSU39690), UniProt P42418
Member: Inosose isomerase, gene iolI (BSU39680), UniProt P42419, EC 5.3.99.11
  scyllo-inosose = scyllo-inosine [RHEA:25776] PMID:16461681
  Cofactors: Mn(2+), Fe(2+), Co(2+)
  Function: Involved in the reversible interconverion of 2-keto-myo-inositol (2KMI, inosose or 2,4,6/3,5-pentahydroxycyclohexanone) to 1-keto-D-chiro-inositol (1KDCI or 2,3,5/4,6-pentahydroxycyclohexanone).
Member: Major myo-inositol transporter IolT, gene iolT (BSU06230), UniProt O34718
  Location: Cell membrane; Multi-pass membrane protein
  Function: Major myo-inositol uptake transporter.

Sub-pathway: acetyl-CoA from myo-inositol
Step 1 of 7: Inositol 2-dehydrogenase/D-chiro-inositol 3-dehydrogenase, gene iolG (BSU39700), UniProt P26935, EC 1.1.1.18, 1.1.1.369
  myo-inositol + NAD(+) = scyllo-inosose + NADH + H(+) [RHEA:16949] PMID:16461681
  1D-chiro-inositol + NAD(+) = scyllo-inosine + NADH + H(+) [RHEA:25832] PMID:16461681
Step 2 of 7: Inosose dehydratase, gene iolE (BSU39720), UniProt P42416, EC 4.2.1.44
  scyllo-inosose = 3D-3,5/4-trihydroxycyclohexane-1,2-dione + H2O [RHEA:14065] PMID:14993306
  Cofactors: glutathione, Co(2+), Mn(2+)
Step 3 of 7: 3D-(3,5/4)-trihydroxycyclohexane-1,2-dione hydrolase, gene iolD (BSU39730), UniProt P42415, EC 3.7.1.22
  3D-3,5/4-trihydroxycyclohexane-1,2-dione + H2O = 5-deoxy-D-glucuronate + H(+) [RHEA:25836] PMID:18310071
  Cofactors: Mg(2+), thiamine diphosphate
  Function: Involved in the cleavage of the C1-C2 bond of 3D-(3,5/4)-trihydroxycyclohexane-1,2-dione (THcHDO) to yield 5-deoxy-glucuronate (5DG).
Step 4 of 7: 5-deoxy-glucuronate isomerase, gene iolB (BSU39750), UniProt P42413, EC 5.3.1.30
  5-deoxy-D-glucuronate = 5-dehydro-2-deoxy-D-gluconate [RHEA:25840] PMID:18310071
Step 5 of 7: 5-dehydro-2-deoxygluconokinase, gene iolC (BSU39740), UniProt P42414, EC 2.7.1.92
  5-dehydro-2-deoxy-D-gluconate + ATP = 6-phospho-5-dehydro-2-deoxy-D-gluconate + ADP + H(+) [RHEA:13497] PMID:18310071
  Function: Catalyzes the phosphorylation of 5-dehydro-2-deoxy-D-gluconate (2-deoxy-5-keto-D-gluconate or DKG) to 6-phospho-5-dehydro-2-deoxy-D-gluconate (DKGP).
Step 6 of 7: 6-phospho-5-dehydro-2-deoxy-D-gluconate aldolase, gene iolJ (BSU39670), UniProt P42420, EC 4.1.2.29
  6-phospho-5-dehydro-2-deoxy-D-gluconate = 3-oxopropanoate + dihydroxyacetone phosphate [RHEA:13177] PMID:18310071
  Cofactors: Zn(2+)
  Function: Produces dihydroxyacetone phosphate (DHAP or glycerone phosphate) and malonic semialdehyde (MSA or 3-oxopropanoate) from 6-phospho-5-dehydro-2-deoxy-D-gluconate (DKGP).
Step 7 of 7: Malonate-semialdehyde dehydrogenase, gene iolA (BSU39760), UniProt P42412, EC 1.2.1.27
  3-oxopropanoate + NAD(+) + CoA + H2O => hydrogencarbonate + acetyl-CoA + NADH + H(+) [RHEA:76615] PMID:16332250, PMID:18310071
  2-methyl-3-oxopropanoate + NAD(+) + CoA + H2O => propanoyl-CoA + hydrogencarbonate + NADH + H(+) [RHEA:20804] PMID:16332250, PMID:21515690, PMID:18310071
  Function: Catalyzes the oxidation of malonate semialdehyde (MSA) and methylmalonate semialdehyde (MMSA) into acetyl-CoA and propanoyl-CoA, respectively (PubMed:16332250, PubMed:18310071, PubMed:21515690). Is involved in a myo-inositol catabolic pathway (PubMed:18310071). Bicarbonate, and not CO2, is the end-product of the enzymatic reaction (PubMed:16332250).
  Evidence for the pathway: experimental (PMID:18310071)

Pathway: myo-inositol degradation into acetyl-CoA (polyol metabolism) in Bacillus subtilis (strain 168).
